N-phenyl-4-(quinolin-3-ylmethyl)piperidine-1-carboxamide
organism not stated, Comparative Toxicogenomics Database, MeSH C525146

N-phenyl-4-(quinolin-3-ylmethyl)piperidine-1-carboxamide results in decreased activity of protein:
- FAAH (PMID 21830831)

Interactions in context:
- N-phenyl-4-(quinolin-3-ylmethyl)piperidine-1-carboxamide binds to and results in increased carbamoylation of FAAH protein (PMID 21899370)
